ZDB-PUB-171213-5
Organism: Danio rerio
Type: Gene Ontology causal activity model

Steps, upstream to downstream:
1. activity of rb1 [mutant phenotype: PMID 29229770]
   is causally upstream of, negative effect (-) step 2 (e2f1 activity) [mutant phenotype: PMID 29229770]; step 3 (obsolete positive regulation of cysteine-type endopeptidase activity) [genetic interaction, mutant phenotype: PMID 29229770]

2. activity of e2f1 [mutant phenotype: PMID 29229770]
   is causally upstream of, positive effect (+) step 3 (obsolete positive regulation of cysteine-type endopeptidase activity) [genetic interaction, mutant phenotype: PMID 29229770]

3. obsolete positive regulation of cysteine-type endopeptidase activity
   is causally upstream of, negative effect (-) step 4 (cell maturation) [genetic interaction, mutant phenotype: PMID 29229770]

4. cell maturation
   results in maturation of: T cell [PMID 29229770]

Gene products: e2f1, rb1